MNXR136057: Dolichyl-phosphate-mannose--protein mannosyltransferase 1

Reaction: dolichyl phosphate (MNXM1107957) + Mannan (MNXM732284) = dolichyl beta-D-mannosyl phosphate (MNXM733595)
Not balanced or not checked.
Compounds:
- dolichyl phosphate (MNXM1107957; chebi:16214), C25H45O4P, charge 0, SMILES CC(C)=CCC/C(C)=C/CC/C(C)=C/CC/C(C)=C\CCC(C)CCOP(=O)(O)O
- Mannan (MNXM732284; seedM:cpd11685)
- dolichyl beta-D-mannosyl phosphate (MNXM733595; chebi:17624), C31H55O9P, charge 0, SMILES CC(C)=CCC/C(C)=C/CC/C(C)=C/CC/C(C)=C\CCC(C)CCOP(=O)(O)O[C@@H]1O[C@H](CO)[C@@H](O)[C@H](O)[C@@H]1O

The same reaction in each source database:
- ModelSEED rxn09511 (Dolichyl-phosphate-mannose--protein mannosyltransferase 1; Dolichyl-phosphate-mannose--protein mannosyltransferase; PMT1): Dolichyl phosphate D-mannose = H+ + Dolichyl phosphate + Mannan
- ModelSEED rxn39074 (Dolichyl-phosphate-mannose--protein mannosyltransferase, endoplasmic reticular; DOLPMMer; Dolichyl-phosphate-mannose--protein mannosyltransferase; Dolichyl-phosphate-mannose--protein mannosyltransferase 1): Dolichyl phosphate D-mannose = Dolichyl phosphate + Mannan
